Mitochondrial dicarboxylate carrier (SLC25A10, UniProt Q9UBX3)

Organism: Homo sapiens

Transport
Succinic acid: Mitochondrial Inner Membrane => Cytosol; transporter in Mitochondrial Inner Membrane
Fumaric acid: Mitochondrial Inner Membrane => Cytosol; transporter in Mitochondrial Inner Membrane

Function
Involved in translocation of malonate, malate and succinate in exchange for phosphate, sulfate, sulfite or thiosulfate across mitochondrial inner membrane